Organism: Wolbachia sp. subsp. Brugia malayi (strain TRS)

Sub-pathway: heme O from protoheme
Step 1 of 1: Protoheme IX farnesyltransferase, gene ctaB (Wbm0306), UniProt Q5GSX9, EC 2.5.1.141
  heme b + (2E,6E)-farnesyl diphosphate + H2O = Fe(II)-heme o + diphosphate [RHEA:28070]
  Location: Cell membrane; Multi-pass membrane protein
  Function: Converts heme B (protoheme IX) to heme O by substitution of the vinyl group on carbon 2 of heme B porphyrin ring with a hydroxyethyl farnesyl side group.
  Evidence for the pathway: by sequence model

Pathway: heme O biosynthesis (porphyrin-containing compound metabolism) in Wolbachia sp. subsp. Brugia malayi (strain TRS).
